Chamazulene
KEGG compound C09633

Properties
Formula: C14H16
Exact mass: 184.1252
Mol weight: 184.28

Classification
Lipids > PR  Prenol lipids > PR01 Isoprenoids > PR0103 C15 isoprenoids (sesquiterpenes) > PR010341 Guaiane sesquiterpenoids
Phytochemical compounds > Terpenoids > Sesquiterpenoids (C15) > Others

Cross-references
CAS: 529-05-5
PubChem: 11823
ChEBI: 3573
LIPIDMAPS: LMPR0103410002
KNApSAcK: C00003114
J-GLOBAL: J9.436F
